Causal activity model. Organism: Homo sapiens.

1. chemokine activity, enabled by CCL2 [direct assay: PMID 9792674]
   input: CCR2 [PMID 35570218]
   occurs in: extracellular region [PMID 10942204]
   part of: chemokine-mediated signaling pathway [PMID 9792674]
   directly positively regulates (+) step 2 (CCR3 C-C chemokine receptor activity) [direct assay: PMID 9792674]

2. C-C chemokine receptor activity, enabled by CCR3 [direct assay: PMID 35570218]
   input: GNAI1 [PMID 35570218]
   occurs in: plasma membrane [PMID 18587271]
   part of: chemokine-mediated signaling pathway [PMID 10587439]
   directly positively regulates (+) step 3 (GNAI1 GTPase activity) [direct assay: PMID 35570218]

3. GTPase activity, enabled by GNAI1 [direct assay: PMID 8774883]
   occurs in: cytoplasmic side of plasma membrane [PMID 17635935]
   part of: chemokine-mediated signaling pathway [PMID 35570218]

Gene products: CCL2, CCR2, CCR3, GNAI1

Model: CCL2-CCR3 signaling via GNAI1 (Human)